salvage pathways of pyrimidine deoxyribonucleotides

Organism: Escherichia coli K-12 MG1655
Source: EcoCyc 27.1

Identifier: PWY0-181
Synonyms: deoxypyrimidine nucleotide/nucleoside metabolism
Pathway class: Pyrimidine Nucleotides Salvage
Linked pathways: 2'-deoxyuridine -> nucleoside:H+ symporter NupG -> nucleoside:H+ symporter NupC; 2'-deoxycytidine -> nucleoside:H+ symporter NupG -> nucleoside:H+ symporter NupC; dTMP -> superpathway of pyrimidine deoxyribonucleotides de novo biosynthesis (E. coli); dUMP -> superpathway of pyrimidine deoxyribonucleotides de novo biosynthesis (E. coli)
Evidence: experimental

Summary:
E. coli can synthesize its required deoxyribonucleoside triphosphates (dCTP and dTTP) de novo (see superpathway of pyrimidine deoxyribonucleotides de novo biosynthesis (E. coli)). As shown here, it can also utilize deoxycytidine and deoxyuridine as a source of pyrimidine in dCTP and thymine as a source of pyrimidine in dTTP. Wild-type E. coli does not utilize thymine unless exogenous deoxyuridine (or deoxycytidine) is made available as a source of deoxyribose-1-phosphate, which drives the synthesis thymidine. This deoxyribonucleoside is subsequently converted to dTMP, which in turn flows through the de novo biosynthesis pathway to dTTP.

Steps:
1. H+ + H2O + 2'-deoxycytidine => 2'-deoxyuridine + ammonium (EC 3.5.4.5; CYTIDEAM-RXN)
   enzyme: deoxycytidine deaminase, encoded by cdd (b2143); cofactors: Zn2+; inhibited by 5-(chloromercuri)cytidine, 5-mercuriocytidine, 5-fluoropyrimidin-2-one-ribonucleoside (competitive), pyrimidin-2-one-ribonucleoside (competitive), mersalyl acid; Km 2'-deoxycytidine 58 µM; evidence: experimental, PMID 6386817, 4202859
2. 2'-deoxyuridine + phosphate <=> 2-deoxy-α-D-ribose 1-phosphate + uracil (EC 2.4.2.3, 2.4.2.2; URA-PHOSPH-RXN)
   enzyme: uracil phosphorylase, encoded by deoA (b4382). Note: Uracil phosphorylase was purified from E. coli E-26 (Iowa State College lab culture) and demonstrated to cleave uridine to uracil and pentose. [PMID 12997187]
3. 2-deoxy-α-D-ribose 1-phosphate + thymine <=> thymidine + phosphate (EC 2.4.2.2, 2.4.2.4; THYM-PHOSPH-RXN)
   enzyme: thymidine phosphorylase, encoded by deoA (b4382); inhibited by thymine (noncompetitive), deoxyribose-1-phosphate (mixed), α-D-ribose-1-phosphate (competitive); Km phosphate 890 µM, thymidine 350 µM; evidence: experimental, PMID 4935199, 357904
   enzyme: thymidine phosphorylase, encoded by ppnP (b0391); evidence: experimental, PMID 27941785
4. thymidine + ATP => H+ + dTMP + ADP (EC 2.7.1.145, 2.7.1.21; THYKI-RXN)
   enzyme: thymidine kinase, encoded by tdk (b1238); cofactors: Mg2+; activated by dADP (allosteric), dCDP (allosteric), dGTP (allosteric), dCTP (allosteric), 2'-deoxy-5-hydroxymethylcytidine-5'-triphosphate (allosteric), hydroxymethyl-dCDP (allosteric), 5-iodo-dCTP (allosteric), GDP (allosteric), dGDP (allosteric), GTP (allosteric), dATP (allosteric), 5-bromo-dCTP (allosteric), ATP (allosteric); inhibited by dTTP (competitive); evidence: experimental, PMID 4228236, 6989634, 6135650, 6381650, 4093763, 8376351, 9092660, 2041474. Note: Purification and analysis of the enzyme from E. coli B has been reported [PMID 14114853, 14114854, 4861610, 4861611, 4946567, 5545086, 4257923, 4553442, 4556059, 8448, 329868, 357898].
5. 2'-deoxyuridine + ATP => H+ + dUMP + ADP (EC 2.7.1.145, 2.7.1.21; DURIDKI-RXN)
   enzyme: deoxyuridine kinase, encoded by tdk (b1238); evidence: experimental, PMID 4228236. Note: Purification and analysis of the enzyme was first reported from E. coli B [PMID 14114853].
   follows step 1

Genes (4): cdd, deoA, ppnP, tdk
